Arginine and Proline Metabolism in Homo sapiens
Subsystem of Bordbar2011_TissueSpecific-Adipocyte_MetabolicNetwork (BioModels MODEL1111070000), a genome-scale metabolic model of Homo sapiens. It holds 6 reactions and 9 genes.

- 2 ATP + CO2 + H2O + Ammonium → 2 ADP + Carbamoyl phosphate + 3 H+ + Phosphate in the mitochondrion. carbamoyl-phosphate synthase (ammonia), encoded by NM_001122633.1 or NM_001122634.1 or NM_001875.2.
- Carbamoyl phosphate + L-Ornithine ⇌ L-Citrulline + H+ + Phosphate in the mitochondrion. ornithine carbamoyltransferase, mitochondrial (EC 2.1.3.3), encoded by NM_000531.3.
- 2-Oxoglutarate + L-Ornithine ⇌ L-Glutamate + L-Glutamate 5-semialdehyde in the mitochondrion. ornithine transaminase, mitochondrial, encoded by NM_000274.1.
- ATP + L-Glutamate → ADP + L-Glutamate 5-phosphate in the mitochondrion. glutamate 5-kinase, mitochondrial (EC 2.7.2.11), encoded by NM_002860.3 or NM_001017423.1.
- L-Glutamate 5-phosphate + H+ + NADPH → L-Glutamate 5-semialdehyde + NADP+ + Phosphate in the mitochondrion. glutamate-5-semialdehyde dehydrogenase, mitochondrial, encoded by NM_002860.3 or NM_001017423.1.
- 1-Pyrroline-5-carboxylate + 2 H2O + NAD+ → L-Glutamate + H+ + NADH in the mitochondrion. 1-pyrroline-5-carboxylate dehydrogenase, mitochondrial (EC 1.2.1.88, 1.5.1.12), encoded by NM_003748.2 or NM_170726.1.

Genes: NM_001122633.1, NM_001122634.1, NM_001875.2, NM_002860.3, NM_001017423.1, NM_000531.3, NM_000274.1, NM_003748.2, NM_170726.1